Organism: Homo sapiens

Complexes listed under this subunit:
- NPHP transition zone complex: NPHP1, [this subunit], RPGRIP1L [ComplexPortal; PMID 17558407, 28401750, 14755292]

Subunit: NPHP4